Integrin signaling and regulation of structural changes, cell survival, differentiation, and gene expression
Stress Urinary Incontinence: An Unsolved Clinical Challenge. Niklas Harland, et al. Biomedicines. 2023 Sep;11(9):2486. PMC10525672, F4

Integrin signaling and regulation of structural changes, cell survival, differentiation, and gene expression. Peptides (light blue) bind first to the integrin α chain, causing a conformational change, thus facilitating an approximation to the integrin β chain. A high-affinity integrin complex is generated (green), and both cytoskeletal components (e.g., f-actin; black) as well signal transduction proteins (e.g., vinculin, paxillin, talin, focal adhesion kinase; red) bind to the intracellular domain of the integrin β chain. Secondary intracellular signal pathways include rac, ras, pi3K, erk, akt, and others. They relay signals, for instance to AP1 binding sites in integrin-regulated promotor sequences.

Candidate Homo sapiens genes, from OCR of the figure and alias matching: FCGRT, FOS, FOSB, JUN, JUNB, JUND, FOSL1, FOSL2, ACTA1, ACTA2, ACTB, ACTC1, ACTG1, ACTG2, AKT1, RAC1, RAC2, RAC3, RHOG, KRAS, HRAS, NRAS, PIK3CA, PIK3CB, PIK3CD, PIK3CG, PIK3R3, PIK3R4, PIK3R5, PIK3R6, PIK3R1, PIK3R2, EPHB2, MAPK1, MAPK3, AKT2, AKT3
